Polypeptide chain elongation in Syntrophus aciditrophicus (strain SB)

Class: Protein biosynthesis

Member: Elongation factor P, gene efp (SYNAS_08700), UniProt Q2LRN9
  Location: Cytoplasm
  Function: Involved in peptide bond synthesis. Stimulates efficient translation and peptide-bond synthesis on native or reconstituted 70S ribosomes in vitro. Probably functions indirectly by altering the affinity of the ribosome for aminoacyl-tRNA, thus increasing their reactivity as acceptors for peptidyl transferase.
  Evidence for the pathway: by sequence model
